EC 2.7.2.6: formate kinase (BRENDA)
Reaction: ATP + formate = ADP + formyl phosphate
Class: Transferases > Transferring phosphorus-containing groups > Phosphotransferases with a carboxy group as acceptor
Synonyms: kinase, formate (phosphorylating), More
KEGG pathways: Glyoxylate and dicarboxylate metabolism; Propanoate metabolism
BRENDA pathways: threonine metabolism
MetaCyc pathways: (S)-propane-1,2-diol degradation; L-threonine degradation I

Protein:
- Clostridium cylindrosporum [Sly 1963]

Natural substrates and products:
- ATP + formate -> ADP + formyl phosphate (the product formyl phosphate serves as formyl donor for the synthesis of formyl coenzyme A in a reaction catalyzed by phosphate acetyltransferase); Clostridium cylindrosporum [Sly 1963]

Substrates and products:
- ATP + acetate -> ADP + acetyl phosphate (formate kinase II); Clostridium cylindrosporum [Sly 1963]
- ATP + formate <=> ADP + formyl phosphate (formate kinase I: reaction is not easily, if at all, reversible, reaction catalyzed by formate kinase II is freely reversible); Clostridium cylindrosporum [Sly 1963]
- ATP + propionate -> ADP + propionyl phosphate (formate kinase II); Clostridium cylindrosporum [Sly 1963]
- CTP + formate <=> CDP + formyl phosphate (formate kinase I: less than 5% as effective as ATP, formate kinase II: 30% as effective as ATP); Clostridium cylindrosporum [Sly 1963]
- GTP + formate <=> GDP + formyl phosphate (formate kinase I: 20% as effective as ATP, formate kinase II: nearly as effective as ATP); Clostridium cylindrosporum [Sly 1963]
- ITP + formate <=> IDP + formyl phosphate (formate kinase I: less than 5% as effective as ATP, formate kinase II: 60% as effective as ATP); Clostridium cylindrosporum [Sly 1963]
- UTP + formate <=> UDP + formyl phosphate (formate kinase I: less than 5% as effective as ATP, formate kinase II: 50% as effective as ATP); Clostridium cylindrosporum [Sly 1963]

Metals and ions:
- Mg2+ (formate kinase I: activates, formate kinase II: 80% as effective as Mn2+ in activation, Km: 2.5 mM); Clostridium cylindrosporum [Sly 1963]
- Mn2+ (formate kinase I: can partially replace Mg2+ in activation, formate kinase II: activates, Km: 0.5 mM); Clostridium cylindrosporum [Sly 1963]

Inhibitors (-):
- p-mercuribenzoate (formate kinase I and II); Clostridium cylindrosporum [Sly 1963]
- p-mercuriphenylsulfonic acid; Clostridium cylindrosporum [Sly 1963]

KM:
- 400 mM for formate (formate kinase I, ATP + formate + hydroxylamine); Clostridium cylindrosporum [Sly 1963]

pH optimum:
- 6.8-6.9 (formate kinase I); Clostridium cylindrosporum [Sly 1963]
- 7.2 (formate kinase II); Clostridium cylindrosporum [Sly 1963]

Purification:
- partial, formate kinase I and formate kinase II; Clostridium cylindrosporum [Sly 1963]

Names used:
- formate kinase II may be identical with acetate kinase; Clostridium cylindrosporum [Sly 1963]

References:
[Sly 1963] Sly, W.S.; Stadtman, E.R. Formate metabolsim. II Enzymatic synthesis of formyl phosphate and formal coenzyme A in Clostridium cylindrosporum (1963), J. Biol. Chem., 238, 2639-2647.